GAMT: pathway-derived functional interactions
Reactome functional interaction network. Organism: Homo sapiens.

- GAMT is acted on by [expression control] TP53.